Pathway figure: Enrichment analysis for specific cellular pathways
Paper: SARS‐CoV‐2–host proteome interactions for antiviral drug discovery. Xiaonan Liu, et al. Mol Syst Biol. 2021 Nov;17(11):e10396. PMC8552907, F4
Possible Homo sapiens genes, matched automatically to the figure's text: NUP210, NUP42, AAAS, AP2A2, NUP93, NUP58, NUP205, AP2M1, AP2A1, AP2S1, ARPC1A, NUP54, CAPZA2, ARPC3, ARPC2, HSP90AB1, SNX6, SNX2, ERP29, CLTA, NUP155, PDIA3, AP2B1, RAB4A, VPS45, RAB5C, IGF2R, TFRC, HYOU1, DNAJA2, DDOST, GANAB, CDC42, WASHC2C, WASHC5, DNAJB11, PRKCSH, RPN1, CLTC, MOGS, SSR1, RPN2, CANX, FMR1, EIF4E2, EIF4A1, EIF3G, RRBP1, USP8, PABPC5, CYFIP2, ZFYVE16, EIF2S3, EIF2S1, NGLY1, HSPA5, STUB1, ERLEC1, SMAP2, EDEM3, UBE2G2, BAG2, RNF5, HSP90B1, STT3B, DDX39B, UPF1, STAM, MAGOH, NXF1, RNPS1, STAM2, ARFGAP2, ARFGAP3, RAB7A, EIF4A3, ALYREF, ACIN1, PDCD6IP, SEC23A, RABEP1, RAB10, RAB11FIP1, HLA-C, LMAN1, SEC23B, SEC61A1, SEC31A, RAB35, THOC1, THOC6, THOC7, HLA-A, THOC2, THOC3
Possible Mus musculus genes, matched automatically to the figure's text: Nup210, Aaas, Ap2a2, Nup93, Nup58, Nup205, Ap2m1, Ap2a1, Ap2s1, Arpc1a, Nup54, Capza2, Arpc3, Arpc2, Hsp90ab1, Snx6, Snx2, Erp29, Clta, Nup155, Pdia3, Ap2b1, Rab4a, Vps45, Rab5c, Igf2r, Tfrc, Hyou1, Dnaja2, Ddost, Ganab, Cdc42, Ad, Washc5, Dnajb11, Prkcsh, Rpn1, Cltc, Mogs, Ssr1, Rpn2, Canx, Fmr1, Eif4e2, Eif4a1, Eif3g, Rrbp1, Usp8, Pabpc5, Cyfip2, Zfyve16, Eif2s1, Ngly1, Hspa5, Stub1, Erlec1, Smap2, Edem3, Ube2g2, Bag2, Rnf5, Hsp90b1, nd, Stt3b, Ddx39b, Upf1, Stam, Magoh, Nxf1, Rnps1, Stam2, Arfgap2, Arfgap3, Eif4a3, Alyref, Acin1, Pdcd6ip, Sec23a, Rabep1, Rab10, Rab11fip1, Lman1, Sec23b, Sec61a1, Sec31a, Rab35, Thoc1, Thoc6, Thoc7, Thoc2, Thoc3

Caption: AKEGG pathway enrichment analysis of the virus–host PPI network was conducted, and RNA transport‐related proteins were highly enriched. The color of a node corresponds to the frequency of occurrence of the prey that has been detected in the virus–host interactome.BIn total, 693 proteins were connected by both viral baits and host–receptor baits in the combined interactome. KEGG pathway enrichment analysis of these 693 proteins was conducted, and three pathways, namely, RNA transportation, endocytosis, and protein processing in the ER, were highlighted.C, DEnriched proteins were illustrated by the schematic diagram relevant to endocytosis (P‐value: 5.84 × 10−15) (C) and protein processing in ER (P‐value: 1.80 × 10−22) (D). The color of each slice in a node corresponds to the frequency of occurrence of the prey that was detected in virus–host interactome (left half slice) and host–receptor interactome (right half slice).
